MNXR182733: TrnRxn_cpd30709

Reaction: PIPES sesquisodium salt (MNXM680659) [side 1] = PIPES sesquisodium salt (MNXM680659) [side 2]
Mass and charge balanced. Transport between compartments.
Compounds:
- PIPES sesquisodium salt (MNXM680659; seedM:cpd30709)

The same reaction in each source database:
- ModelSEED rxn39125 (TrnRxn_cpd30709): PIPES sesquisodium salt [inside] = PIPES sesquisodium salt [outside]
